Gprasp1 (MGI:MGI:1917418)
Organism: Mus musculus
Type: Gene Ontology causal activity model

Annotated activities:
- Gprasp1 acts causally upstream of or within G protein-coupled receptor catabolic process [PMID 23954414]
- Gprasp1 has protein binding; input Becn2 [PMID 23954414]